A KEGG ortholog group

Pathways:
* Thyroid hormone signaling pathway (map04919)

Diseases:
* Microcephaly syndrome (H02132)

Functional classification:
* KEGG Orthology (KO) > Brite Hierarchies > Protein families: genetic information processing > Transcription machinery
* Transcription machinery > Eukaryotic type > RNA polymerase II system > Mediator complex > Head

The ortholog described above: mediator of RNA polymerase II transcription subunit 17
KEGG ortholog K15133
Symbol: MED17

Genes in model organisms:
* Homo sapiens (human): MED17
* Mus musculus (house mouse): Med17
* Drosophila melanogaster (fruit fly): MED17
* Caenorhabditis elegans (nematode): mdt-17
* Arabidopsis thaliana (thale cress): AT5G20170
* Rattus norvegicus (rat): Med17
* Danio rerio (zebrafish): med17
* Oryza sativa japonica (Japanese rice): 4352909

References:
* Baek HJ et al. Human Mediator enhances basal transcription by facilitating recruitment of transcription factor IIB during preinitiation complex assembly. J Biol Chem 281:15172-81 (2006) doi:10.1074/jbc.M601983200
* Gu JY et al. Novel Mediator proteins of the small Mediator complex in Drosophila SL2 cells. J Biol Chem 277:27154-61 (2002) doi:10.1074/jbc.M204144200
